# Retinoblastoma-associated protein (RB1, UniProt P06400)

Organism: Homo sapiens

## Function
Key regulator of entry into cell division that acts as a tumor suppressor. Promotes G0-G1 transition when phosphorylated by CDK3/cyclin-C. Acts as a transcription repressor of E2F1 target genes. The underphosphorylated, active form of RB1 interacts with E2F1 and represses its transcription activity, leading to cell cycle arrest. Directly involved in heterochromatin formation by maintaining overall chromatin structure and, in particular, that of constitutive heterochromatin by stabilizing histone methylation. Recruits and targets histone methyltransferases SUV39H1, KMT5B and KMT5C, leading to epigenetic transcriptional repression. Controls histone H4 'Lys-20' trimethylation. Inhibits the intrinsic kinase activity of TAF1. Mediates transcriptional repression by SMARCA4/BRG1 by recruiting a histone deacetylase (HDAC) complex to the c-FOS promoter. In resting neurons, transcription of the c-FOS promoter is inhibited by BRG1-dependent recruitment of a phospho-RB1-HDAC1 repressor complex. Upon calcium influx, RB1 is dephosphorylated by calcineurin, which leads to release of the repressor complex (By similarity). In case of viral infections, interactions with SV40 large T antigen, HPV E7 protein or adenovirus E1A protein induce the disassembly of RB1-E2F1 complex thereby disrupting RB1's activity.

## Regulation
[G1/S-specific cyclin-D1:Cyclin-dependent kinase 4:Proliferating cell nuclear antigen] activates (+) [Retinoblastoma-associated protein:Transcription factor E2F1]
[Retinoblastoma-associated protein:Transcription factor E2F1] activates (+) [Phosphate:Retinoblastoma-associated protein]
[Cyclin-dependent kinase 2:Proliferating cell nuclear antigen:G1/S-specific cyclin-E1] activates (+) [Retinoblastoma-associated protein:Transcription factor E2F1]